microRNA: hsa-miR-595
Species: Homo sapiens
Database: miRTarBase
Content: experimentally tested microRNA to target interactions; genes are those of the organism named

Repressed targets with strong evidence (1):
- PARD6A (par-6 family cell polarity regulator alpha): qRT-PCR, Western blot; PMID 22101077

Weak evidence from HITS-CLIP, PMID 19536157 (2):
ZNF343, CLPB

Weak evidence from HITS-CLIP, PMID 23313552 (6):
WAC, MYO1F, DHCR24, ZFP91, CHST2, ZKSCAN4

Weak evidence from HITS-CLIP, PMID 23824327 (6):
- ELMOD2 (ELMO domain containing 2)
- LEPROTL1 (leptin receptor overlapping transcript like 1)
- ACOX1 (acyl-CoA oxidase 1)
- AKIRIN1 (akirin 1)
- CDIN1 (CDAN1 interacting nuclease 1)
- NT5DC1 (5'-nucleotidase domain containing 1)

Weak evidence from HITS-CLIP, PMID 24906430 (2):
- BUB1 (BUB1 mitotic checkpoint serine/threonine kinase)
- ZNF134 (zinc finger protein 134)

Weak evidence from HITS-CLIP, PMID 27418678 (2):
PCDH10, EP300

Weak evidence from PAR-CLIP, PMID 20371350 (10):
- ENTPD4 (ectonucleoside triphosphate diphosphohydrolase 4)
- FZD5 (frizzled class receptor 5)
- GRPEL2 (GrpE like 2, mitochondrial)
- PGBD4 (piggyBac transposable element derived 4)
- RAMAC (RNA guanine-7 methyltransferase activating subunit)
- RGS5 (regulator of G protein signaling 5)
- SHH (sonic hedgehog signaling molecule)
- TMPO (thymopoietin)
- TNIP2 (TNFAIP3 interacting protein 2)
- WDR26 (WD repeat domain 26)

Weak evidence from PAR-CLIP, PMID 21572407 (14):
- LUZP1 (leucine zipper protein 1)
- CALM1 (calmodulin 1)
- TXLNA (taxilin alpha)
- FYCO1 (FYVE and coiled-coil domain autophagy adaptor 1)
- TRIAP1 (TP53 regulated inhibitor of apoptosis 1)
- CTSE (cathepsin E)
- RAB10 (RAB10, member RAS oncogene family)
- ULK1 (unc-51 like autophagy activating kinase 1)
- NUFIP2 (nuclear FMR1 interacting protein 2)
- ATXN1 (ataxin 1)
- ACP1 (acid phosphatase 1)
- FICD (FIC domain protein adenylyltransferase)
- MED13 (mediator complex subunit 13)
- FBXL18 (F-box and leucine rich repeat protein 18)

Weak evidence from PAR-CLIP, PMID 22012620 (7):
GJA1, HIVEP1, HSPA1A, KLHL3, PFKP, SASH3, SLC7A11

Weak evidence from PAR-CLIP, PMID 22100165 (7):
- C21orf91 (chromosome 21 open reading frame 91)
- TRDMT1 (tRNA aspartic acid methyltransferase 1)
- DSEL (dermatan sulfate epimerase like)
- PAK2 (p21 (RAC1) activated kinase 2)
- SEMA4F (ssemaphorin 4F)
- ST8SIA5 (ST8 alpha-N-acetyl-neuraminide alpha-2,8-sialyltransferase 5)
- ATP13A4 (ATPase 13A4)

Weak evidence from PAR-CLIP, PMID 23446348 (12):
- BRI3BP (BRI3 binding protein)
- HMGB1 (high mobility group box 1)
- NABP1 (nucleic acid binding protein 1)
- PCBP2 (poly(rC) binding protein 2)
- PSMA2 (proteasome 20S subunit alpha 2)
- PSMG2 (proteasome assembly chaperone 2)
- SH3BP4 (SH3 domain binding protein 4)
- TLE3 (TLE family member 3, transcriptional corepressor)
- URGCP (upregulator of cell proliferation)
- YTHDF3 (YTH N6-methyladenosine RNA binding protein F3)
- ZNF460 (zinc finger protein 460)
- ZNF682 (zinc finger protein 682)

Weak evidence from PAR-CLIP, PMID 23592263 (17):
LOXL2, WDR45B, UFC1, FBLIM1, NPAT, BLOC1S2, AKT3, MPRIP, RHOB, IMPDH1P11, GABARAPL1, PLAGL2, B2M, CENPN, HOXC13, TGFBR2, RAD23B

Weak evidence from PAR-CLIP, PMID 24398324 (7):
- CHEK2 (checkpoint kinase 2)
- FAM91A1 (family with sequence similarity 91 member A1)
- NRBF2 (nuclear receptor binding factor 2)
- PHLDA3 (pleckstrin homology like domain family A member 3)
- SMAD7 (SMAD family member 7)
- ZBTB22 (zinc finger and BTB domain containing 22)
- ZCCHC3 (zinc finger CCHC-type containing 3)

Weak evidence from PAR-CLIP, PMID 26701625 (6):
NACC1 PHLDA1 SLC25A23 SUSD6 ELFN2 MTMR3

Weak evidence from PAR-CLIP, PMID 27292025 (2):
- HCCS (holocytochrome c synthase)
- ZBTB34 (zinc finger and BTB domain containing 34)
